Organism: Homo sapiens

Regulation collected from pathway and interaction resources:
- EBI3+IL27 complex acts on [this complex] [CellChatDB, CellPhoneDB, ICELLNET; PMID 25861977, 14764690, 9143707]
- EBI3 (Interleukin-27 subunit beta) acts on [this complex] [Cellinker; PMID 12121660, 25861977]
- Signalling regulators without a cited paper, each activates [this complex]: CLCF1, CNTF, CTF1, IL11, IL13, IL27, IL31, IL6, LIF, OSM [KEGG-MEDICUS]

Intercellular roles and location: cell surface, extracellular, plasma membrane, plasma membrane transmembrane, receptor, transmembrane

Target: IL27RA+IL6ST
Identifier: complex of P40189_Q6UWB1